lig3 (ZFIN:ZDB-GENE-030131-8453)
Organism: Danio rerio
Type: Gene Ontology causal activity model

Annotated activities:
- lig3 acts causally upstream of or within double-strand break repair via alternative nonhomologous end joining [mutant phenotype: PMID 26318124]